Organism: Mus musculus

Receptors in cell-cell communication lists:
1. Egfr (Epidermal growth factor receptor): listed by LIANA mouse consensus
2. Nrsn1 (Neurensin-1): listed by LIANA mouse consensus

Ligand: Spink3